D-sorbitol degradation I

Organism: Arabidopsis thaliana
Source: AraCyc 15.0

Reactions in order:
1. D-sorbitol + NAD+ => keto-D-fructose + NADH + H+ (EC 1.1.1.14; RXN-7644)
   enzyme: L-iditol 2-dehydrogenase, encoded by AT5G51970.1; evidence: computational
   enzyme: sorbitol dehydrogenase, encoded by AT5G51970.1; evidence: computational, experimental, PMID 23498864
2. keto-D-fructose => β-D-fructofuranose (RXN-14515; spontaneous)
3. β-D-fructofuranose + ATP => H+ + β-D-fructofuranose 6-phosphate + ADP (EC 2.7.1.4; FRUCTOKINASE-RXN)
   enzyme: hexokinase, encoded by HXK1 (AT4G29130.1); Km D-fructose 17000 µM; evidence: computational, experimental, PMID 10402427
   enzyme: fructokinase, encoded by AT3G54090.1, AT1G06030.1, AT1G50390.1, AT3G59480.1, AT1G69200.1, AT2G31390.1, AT4G10260.1, AT1G66430.1, AT1G06020.1, AT5G51830.1; evidence: computational
   enzyme: fructokinase, encoded by AT3G20040.1, AT4G37840.1, AT1G50460.1, AT1G47840.1; evidence: experimental, PMID 18481082

Genes (16): AT5G51970, HXK1, FLN1, AT1G06030, AT1G50390, AT3G59480, ATHXK4, HKL3, HKL1, FLN2, AT2G31390, AT4G10260, AT1G66430, AT1G06020, AT5G51830, HXK3

Identifier: PWY-4101
Synonyms: sorbitol utilization
Pathway class: Sugar Alcohol Degradation
Linked pathways: β-D-fructofuranose 6-phosphate -> glycolysis I (from glucose 6-phosphate)
Evidence: experimental
References: PMID 10963448

Summary:
Of the ten existing hexitols (allitol, D-altritol, L-altritol, D-sorbitol, L-sorbitol, D-mannitol, L-mannitol, D-Iditol, L-iditol and galactitol) only three occur naturally - D-mannitol, D-sorbitol (also known as D-glucitol), and galactitol (owing to symmetry, D- and L-galactitol are identical). Each of these can be utilized by bacteria as a total source of carbon and energy.

Sorbitol is one of several acyclic polyols or sugar alcohols found in higher plants. In Rosaceae plants, sorbitol is the main photoassimilate produced in the leaves from which it is translocated to sink tissues. Sorbitol synthesis shares a common hexose phosphate pool with sucrose synthesis, and it was recently shown in apple that synthesis pathways are not independent from one another as sucrose-phosphate synthase was shown to be inhibited by D-sorbitol 6-phosphate, an intermediate in sorbitol biosynthesis. 

D-sorbitol degradation is common in prokaryotes. For example, Bacillus subtilis can utilize it as a sole carbon source via the gut operon (glucitol-utilizing transporter), consisting of a transporter and an NAD+-dependent glucitol dehydrogenase [PMID 6402486, 12897001].

The pathway also occurs in plants, as translocated sorbitol is 'unloaded' in fruit tissues and eventually converted to fructose. In plants that use sorbitol as the main product of photosynthesis D-sorbitol dehydrogenase is a key enzyme, supplying carbon during fruit development.
